Automatic matches of the figure's words to Drosophila melanogaster gene names (unchecked): spz, Vago, dome, imd, hop, be, Myd88, Fadd, r2d2, Dcr-2, vir-1, cyst

Caption: Mosquitoes ingest an arboviral-infected blood meal into the midgut. After replication in the midgut epithelial cells, the virus escapes into the hemolymph and subsequently spreads via the hemolymph circulation to the fat body, muscles, salivary glands and neural tissue. Mosquitoes have evolved systemic (A) and tissue-specific (B–E) antiviral mechanisms to limit viral propagation to a tolerable level. (A) The insect Toll and Imd pathways (left) are closely related to the mammalian Toll-like receptor (TLR) and tumor necrosis factor (TNF) pathways. The viral pattern recognition receptors in the Toll and Imd pathways are unknown. The Toll pathway uses viral pattern recognition to initiate an extracellular signaling cascade for the maturation of Spatzle (Spz), which is a ligand that binds the Toll receptor. The intracellular signaling pathway is mediated by Myd88 and results in the translocation of the NF-kB-like factor Rel1 to the nucleus to initiate downstream transcription. In the Imd pathway, there is an unknown pattern recognition receptor that binds viruses to recruit the adaptor molecules Imd and FADD, which results in activation of an NF-kB-like factor Rel2. The activated Rel2 translocates to the nucleus to induce the transcription of immune genes such as multiple AMPs. The functional information of the siRNA pathway (center) was obtained from Drosophila studies. Briefly, viral siRNAs are generated by double-stranded RNA (dsRNA) either as viral replication intermediates or as a part of RNA viral genomes. Dicer-2 (Dcr2) acts as the pattern recognition receptor to recognize the dsRNA. R2D2 is a protein containing two dsRNA-binding domains (R2) and is associated with Dcr2 (D2), which is required to initiate the subsequent antiviral defense. The long dsRNA is processed into siRNAs that are approximately 21–23 bp in length. The siRNAs are then incorporated into the RNA-induced silencing complex (RISC) to specifically recognize viral sequences and degrade viral mRNAs and genomes. The activation of the Drosophila JAK-STAT pathway (right) is initiated by the recognition of the extracellular unpaired ligand Upd by the transmembrane receptor Domeless (Dome). Dome is an ortholog of the mammalian type I cytokine receptor. The ligand-receptor interaction undergoes a conformational change that causes the auto-phosphorylation of Hop, which is a homologue of the mammalian JAK kinase. Activated Hop subsequently phosphorylate Dome, leading to the phosphorylation and dimerization of STAT. The activated STAT dimer translocates into the nucleus and activates the transcription of specific target genes. Orthologs of the core JAK-STAT pathway components have been identified in mosquitoes. In addition to their systemic antiviral mechanisms, mosquitoes also contain the following specific antiviral responses in various tissues: RNAi/Toll/JAK-STAT pathways and microbiota in the midgut (B), the PO system and complement-like cascade in the hemolymph/hemocytes (C), and multiple antiviral effectors in the salivary glands (D) and neural system (E).Broken arrows represent secreted processes, and unbroken arrows represent signaling processes. Abbreviations: AaHig, A. aegypti Hikaru genki; AaMCR, A. aegypti macroglobulin complement-related factor; AaSR-C, A. aegypti scavenger receptor-C; AMP, antimicrobial peptide; AnkP, ankyrin repeat-containing protein; CEC, cecropin; Cyst, cystatin; dsRNA, double-stranded RNA; Dcr-2, Dicer-2; FADD, Fas-associated death domain containing protein; Imd, Immune deficiency factor; Myd88, myeloid differentiation primary response gene 88; NF-kB, nuclear factor kappa-light-chain-enhancer of activated B cells; PO, phenoloxidase; PRR, pattern recognition receptor; RISC, RNA-induced silencing complex; RNAi, RNA interference; R2D2, a protein containing two dsRNA-binding domains (R2) and associated with Dcr2 (D2); Spz , Spatzle; STAT, signal transduction and activators of transcription; viRNA, virus-induced RNA; Vir-1, virus-induced RNA-1.
Paper: Mosquito defense strategies against viral infection. Gong Cheng, et al. Trends Parasitol. ;32(3):177-186. PMC4767563, F1
Pathway figure: Mosquito defense strategies against viral infection
